RBM28: innate immunity interactions
Curated in InnateDB. Organism: Homo sapiens.

RNF2 interacts with RBM28 (physical association). anti bait coimmunoprecipitation, epithelial cell, prostate gland, PMID 24457600; affinity chromatography technology, PMID 24457600
ZC3H3 interacts with RBM28 (physical association). anti bait coimmunoprecipitation, epithelial cell, embryonic kidney cell line, PMID 26186194